Thiamine diphosphate biosynthesis in Yersinia pseudotuberculosis serotype O:1b (strain IP 31758)

Class: Cofactor biosynthesis

Member: Thiazole synthase, gene thiG (YpsIP31758_3856), UniProt A7FNH9, EC 2.8.1.10
  [ThiS sulfur-carrier protein]-C-terminal-Gly-aminoethanethioate + 2-iminoacetate + 1-deoxy-D-xylulose 5-phosphate = [ThiS sulfur-carrier protein]-C-terminal Gly-Gly + 2-[(2R,5Z)-2-carboxy-4-methylthiazol-5(2H)-ylidene]ethyl phosphate + 2 H2O + H(+) [RHEA:26297]
  Location: Cytoplasm
  Function: Catalyzes the rearrangement of 1-deoxy-D-xylulose 5-phosphate (DXP) to produce the thiazole phosphate moiety of thiamine. Sulfur is provided by the thiocarboxylate moiety of the carrier protein ThiS. In vitro, sulfur can be provided by H(2)S.
  Evidence for the pathway: by sequence model
Member: tRNA sulfurtransferase, gene thiI (YpsIP31758_3108), UniProt A7FLE0, EC 2.8.1.4
  [ThiI sulfur-carrier protein]-S-sulfanyl-L-cysteine + a uridine in tRNA + 2 reduced [2Fe-2S]-[ferredoxin] + ATP + H(+) = [ThiI sulfur-carrier protein]-L-cysteine + a 4-thiouridine in tRNA + 2 oxidized [2Fe-2S]-[ferredoxin] + AMP + diphosphate [RHEA:24176]
  [ThiS sulfur-carrier protein]-C-terminal Gly-Gly-AMP + S-sulfanyl-L-cysteinyl-[cysteine desulfurase] + AH2 = [ThiS sulfur-carrier protein]-C-terminal-Gly-aminoethanethioate + L-cysteinyl-[cysteine desulfurase] + A + AMP + 2 H(+) [RHEA:43340]
  Location: Cytoplasm
  Evidence for the pathway: by sequence model

Sub-pathway: thiamine phosphate from 4-amino-2-methyl-5-diphosphomethylpyrimidine and 4-methyl-5-(2-phosphoethyl)-thiazole
Step 1 of 1: Thiamine-phosphate synthase, gene thiE (YpsIP31758_3854), UniProt A7FNH7, EC 2.5.1.3
  2-[(2R,5Z)-2-carboxy-4-methylthiazol-5(2H)-ylidene]ethyl phosphate + 4-amino-2-methyl-5-(diphosphooxymethyl)pyrimidine + 2 H(+) = thiamine phosphate + CO2 + diphosphate [RHEA:47844]
  2-(2-carboxy-4-methylthiazol-5-yl)ethyl phosphate + 4-amino-2-methyl-5-(diphosphooxymethyl)pyrimidine + 2 H(+) = thiamine phosphate + CO2 + diphosphate [RHEA:47848]
  4-methyl-5-(2-phosphooxyethyl)-thiazole + 4-amino-2-methyl-5-(diphosphooxymethyl)pyrimidine + H(+) = thiamine phosphate + diphosphate [RHEA:22328]
  Cofactors: Mg(2+)
  Function: Condenses 4-methyl-5-(beta-hydroxyethyl)thiazole monophosphate (THZ-P) and 2-methyl-4-amino-5-hydroxymethyl pyrimidine pyrophosphate (HMP-PP) to form thiamine monophosphate (TMP).
  Evidence for the pathway: by sequence model
